Roles of miR-30c family members in carcinogenesis, metastasis and invasion
Role of MicroRNA-30c in cancer progression. Wenyan Han, et al. J Cancer. 2020;11(9):2593-2601. PMC7066027, F4

The roles of miR-30c family members in carcinogenesis, metastasis and invasion. Note: miR-30c promotes cancer progression through the activation of KRAS/MAPK signal pathway, and miR-30c family members act as caner suppressors by targeting TWF1 (Twinfilin actin binding protein 1)-IL-11-STAT3 pathway. Moreover, cancer metastasis and invasion were inhibited by the decreased EMT process caused by the down-expression leves ofMTDH(Metadherin) and VIM (Vimentin) via the specific bindings of miR-30c, respectively.

Automatic matches of the figure's words to Homo sapiens gene names (unchecked): TWF1, KRAS, VIM
